EC 1.1.1.81: hydroxypyruvate reductase (BRENDA) (part 1 of 3)
Reaction: D-glycerate + NAD(P)+ = Hydroxypyruvate + NAD(P)H + H+
Class: Oxidoreductases > Acting on the CH-OH group of donors > With NAD+ or NADP+ as acceptor
Synonyms: At1g12550, At1g79870, AtHPR1, AXX17_At1g12940, beta-hydroxypyruvate reductase, cytosolic hydroxypyruvate reductase, D-2-hydroxy-acid dehydrogenase, D-glycerate dehydrogenase, DVE02_v2_12566, GhrA, GhrB, glycerate dehydrogenase, glyoxylate reductase/hydroxypyruvate reductase, glyoxylate/hydroxypyruvate reductase, glyoxylate/hydroxypyruvate reductase A, GLYR1, GRHPR, HPPR2, HPPR3, HPR, HPR1, HPR2, HPR3, HRP, hydroxypyruvate reductase, LCv4_3219, MCA1407, More, NAD(P)H-dependent hydroxypyruvate reductase, NADH-dependent hydroxypyruvate reducing enzyme activity, NADH-dependent hydroxypyruvate reductase, NADH-HPR, NADH:hydroxypyruvate reductase, NADPH-dependent hydroxypyruvate reductase, SMc02828, SMc04462
BRENDA pathways: C4 and CAM-carbon fixation; acetoin degradation; alanine metabolism; citric acid cycle; glycolate and glyoxylate degradation; ketogluconate metabolism; methylaspartate cycle; photosynthesis; serine metabolism
KEGG pathways: Biosynthesis of secondary metabolites; Butanoate metabolism; Carbon fixation in photosynthetic organisms; Glycine, serine and threonine metabolism; Glyoxylate and dicarboxylate metabolism; Methane metabolism; Microbial metabolism in diverse environments; Pentose phosphate pathway; Phenylalanine metabolism; Pyruvate metabolism; Tropane, piperidine and pyridine alkaloid biosynthesis; Tyrosine metabolism; Ubiquinone and other terpenoid-quinone biosynthesis
MetaCyc pathways: (R,R)-butanediol biosynthesis; (R,R)-butanediol degradation; (S)-lactate fermentation to propanoate, acetate and hydrogen; C4 photosynthetic carbon assimilation cycle, NAD-ME type; C4 photosynthetic carbon assimilation cycle, NADP-ME type; C4 photosynthetic carbon assimilation cycle, PEPCK type; D-xylose degradation IV; L-arabinose degradation IV; L-serine biosynthesis II; TCA cycle I (prokaryotic); TCA cycle II (plants and fungi); TCA cycle III (animals); TCA cycle IV (2-oxoglutarate decarboxylase); TCA cycle V (2-oxoglutarate synthase); TCA cycle VIII (Chlamydia); anaerobic energy metabolism (invertebrates, cytosol); formaldehyde assimilation I (serine pathway); gluconeogenesis I; gluconeogenesis III; glyoxylate cycle; incomplete reductive TCA cycle; ketogluconate metabolism; malate/L-aspartate shuttle pathway; methylaspartate cycle; mixed acid fermentation; photorespiration I; photorespiration II; photorespiration III; pyruvate fermentation to (R)-acetoin I; pyruvate fermentation to propanoate I; reductive TCA cycle I; reductive TCA cycle II; rosmarinic acid biosynthesis I; superpathway of glyoxylate cycle and fatty acid degradation

Kleczkowski, L.A.; Randall, D.D.; Edwards, G.E. Oxalate as a potent and selective inhibitor of spinach (Spinacia oleracea) leaf NADPH-dependent hydroxypyruvate reductase (1991), Biochem. J., 276, 125-127.
Organisms: Spinacia oleracea
Natural substrates and products: hydroxypyruvate + NAD(P)H -> D-glycerate + NAD(P)+ + H+
Inhibitors (-): oxalate (2 mM, 90% inhibition); phosphohydroxypyruvate (2 mM, 44-71% inhibition); Tartronate (2 mM, 30-55% inhibition)
Specific activity: 260 µmol/min/mg

Chistoserdova, L.V.; Lidstrom, M.E. Purification and characterization of hydroxypyruvate reductase from the facultative methylotroph Methylobacterium extorquens AM1 (1991), J. Bacteriol., 173, 7228-7232.
Organisms: Methylorubrum extorquens AM1
Natural substrates and products: hydroxypyruvate + NAD(P)H <=> D-glycerate + NAD(P)+ + H+ (cofactor NADPH, 80% of activity with NADH, rate of oxidation reaction: 1.5% of reduction reaction only with cofactor NADH)
Substrates and products: D-glycerate + NAD+ <=> 3-hydroxypyruvate + NADH + H+; glyoxylate + NAD(P)H -> glycolate + NAD(P)+ (cofactor NADH, 15% of activity with hydroxypyruvate, cofactor NADPH, 1.5% of activity with hydroxypyruvate); hydroxypyruvate + NAD(P)H -> D-glycerate + NAD(P)+ + H+; hydroxypyruvate + NADH + H+ <=> D-glycerate + NAD+
Inhibitors (-): citrate (5 mM, 20% inhibition of NADH linked hydroxypyruvate reduction, 25% of NADPH linked reduction); D-glycerate (5 mM, 20% inhibition of NADH linked hydroxypyruvate reduction, 40% of NADPH linked reduction); glycolate (5 mM, 15% of NADPH linked reduction); glyoxylate (10 mM, 55% inhibition of NADH linked hydroxypyruvate reduction, 15% of NADPH linked reduction, 80% of NAD+ linked glycerate oxidation); Hydroxypyruvate (0.5 mM, 90% of NAD+ linked glycerate oxidation); NAD+ (4 mM, 10% inhibition of NADH linked hydroxypyruvate reduction, 60% of NADPH linked reduction); NADP+ (4 mM, 15% inhibition of NADH linked hydroxypyruvate reduction, 40% of NADPH linked reduction, 8% of NAD+ linked glycerate oxidation); oxaloacetate (2.5 mM, 10% inhibition of NADH linked hydroxypyruvate reduction, 20% of NADPH linked reduction); pyruvate (10 mM, 40% inhibition of NADH linked hydroxypyruvate reduction)
KM: 0.04 mM for NADH; 0.06 mM for NADPH; 0.1 mM for Hydroxypyruvate (cofactor NADH); 1.25 mM for Hydroxypyruvate (cofactor NADPH); 2.6 mM for glycerate
Specific activity: 675 µmol/min/mg
Subunits: dimer (2 * 37000, SDS-PAGE)
Molecular weight: 37000 Da (2 * 37000, SDS-PAGE); 71000 Da (gradient PAGE)
pH optimum: 4.5 (broad optimum between pH 4.0 and 6.5 for hydroxypyruvate reduction); 9-11 (glycerate oxidation)
Storage: 4°C, 50 mM Tris-HCl, pH 7.5, 10% glycerol, 1 mM dithiothreitol, 2 months, 10% loss of activity

Hagishita, T.; Yoshida, T.; Izumi, Y.; Mitsunaga, T. Immunological characterization of serine-glyoxylate aminotransferase and hydroxypyruvate reductase from a methylotrophic bacterium, Hyphomicrobium methylovorum GM2 (1996), FEMS Microbiol. Lett., 142, 49-52.
Organisms: Cucumis sativus, Hyphomicrobium methylovorum GM2, Methylobacterium organophilum, Methylorubrum extorquens AM1, Spinacia oleracea, Methylobacterium organophilum XX
Natural substrates and products: hydroxypyruvate + NAD(P)H -> D-glycerate + NAD(P)+ + H+ [Spinacia oleracea, Cucumis sativus, Methylobacterium organophilum, Hyphomicrobium methylovorum GM2, Methylorubrum extorquens AM1, Methylobacterium organophilum XX]
Specific activity: 0.1 µmol/min/mg (in cell-free extracts) [Cucumis sativus]; 0.9 µmol/min/mg (in cell-free extracts) [Spinacia oleracea]; 1.5 µmol/min/mg (in cell-free extracts) [Methylobacterium organophilum]; 1.7 µmol/min/mg (in cell-free extracts) [Methylorubrum extorquens AM1]; 1.9 µmol/min/mg (in cell-free extracts) [Hyphomicrobium methylovorum GM2]

Yoshida, T.; Yamaguchi, K.; Hagishata, T.; Miyata, T.; Tanabe, T.; Toh, H.; Oshiro, T.; Shimao, M.; Itumi, Y. Cloning and expression of the gene for hydroxypyruvate reductase (D-glycerate dehydrogenase) from an obligate methylotroph Hyphomicrobium methyovorum GM2 (1994), Eur. J. Biochem., 223, 727-732.
Organisms: Hyphomicrobium methylovorum GM2
Natural substrates and products: hydroxypyruvate + NAD(P)H -> D-glycerate + NAD(P)+ + H+
Substrates and products: 3-hydroxypyruvate + NADH + H+ <=> D-glycerate + NAD+; hydroxypyruvate + NADH + H+ <=> D-glycerate + NAD+
KM: 0.055 mM for NADH (native enzyme); 0.064 mM for NADH (purified recombinant enzyme); 0.175 mM for Hydroxypyruvate (native enzyme); 0.189 mM for Hydroxypyruvate (purified recombinant enzyme)
Specific activity: 943 µmol/min/mg
Cloning: expressed in Escherichia coli

Oliver, M.J.; Ferguson, D.L.; Burke, J.J.; Velten, J. Inhibition of tobacco NADH-hydroxypyruvate reductase by expression of a heterologous antisense RNA derived from a cucumber cDNA: implications for the mechanism of action of antisense RNAs (1993), Mol. Gen. Genet., 239, 425-434.
Organisms: Nicotiana tabacum cv. SR1
Natural substrates and products: hydroxypyruvate + NAD(P)H -> D-glycerate + NAD(P)+ + H+
Specific activity: 13.01 µmol/min/mg (enzyme activity in leaf tissue)
Source tissue: leaf

Kleczkowski, L.A.; Edwards, G.E.; Blackwell, R.D.; Lea, P.J.; Givan, C.V. Enzymology of the reduction of hydroxypyruvate and glyoxylate in a mutant of barley lacking peroxisomal hydroxypyruvate reductase (1990), Plant Physiol., 94, 819-825.
Organisms: Hordeum vulgare
Protein: barley
Natural substrates and products: hydroxypyruvate + NAD(P)H -> D-glycerate + NAD(P)+ + H+
Inhibitors (-): Hydroxypyruvate (2 mM, 79% inhibition of enzyme activity in LaPr 88/29 mutant which lacks NADH-prefering hydroxypyruvate reductase); Tartronate (2 mM, 83% inhibition of enzyme activity in LaPr 88/29 mutant which lacks NADH-prefering hydroxypyruvate reductase)
KM: 0.08 mM for Hydroxypyruvate (enzyme activity of wild-type in 40-60% precipitate fractions after ammonium sulfate fractionation); 0.71 mM for Hydroxypyruvate (enzyme activity of LaPr 88/29 mutant which lacks NADH-prefering hydroxypyruvate reductase in 40-60% precipitate fractions after ammonium sulfate fractionation)
Specific activity: 0.054 µmol/min/mg (enzyme activity in leaf extracts of LaPr 88/29 mutant which lacks NADH-prefering hydroxypyruvate reductase); 0.068 µmol/min/mg (enzyme activity in leaf extracts of wild type)
Source tissue: leaf

Krema, C.; Lidstrom, M.E. Hydroxypyruvate reductase from Methylobacterium extorquens AM1 (1990), Methods Enzymol., 188, 373-378.
Organisms: Methylorubrum extorquens AM1
Natural substrates and products: hydroxypyruvate + NAD(P)H -> D-glycerate + NAD(P)+ + H+
KM: 10 mM for Hydroxypyruvate (enzyme in high-salt fraction of DEAE-cellulose chromatography); 40 mM for Hydroxypyruvate (enzyme in low-salt fraction of DEAE-cellulose chromatography)
Subunits: monomer (1 * 50000, SDS-PAGE, two enzymes in low and high salt fractions after DEAE-cellulose chromatography)
Molecular weight: 50000 Da (gel filtration, two enzymes in low and high salt fractions after DEAE-cellulose chromatography)

Kleczkowski, L.A.; Edwards, G.E. Identification of hydroxypyruvate and glyoxylate reductase in maize leaves (1989), Plant Physiol., 91, 278-288.
Organisms: Zea mays
Natural substrates and products: hydroxypyruvate + NAD(P)H -> D-glycerate + NAD(P)+ + H+
KM: 0.11 mM for Hydroxypyruvate (ammonium sulfate fractionated leaf extracts, 45-60% fraction)
Specific activity: 1.06 µmol/min/mg (ammonium sulfate fractionated leaf extracts, 45-60% fraction)
Source tissue: leaf (mainly localized in bundle sheet cells)

Murray, A.J.S.; Blackwell, R.D.; Lea, P.J. Metabolism of hydroxypyruvate in a mutant of barley lacking NADH-dependent hydroxypyruvate reductase, an important photorespiratory enzyme activity (1989), Plant Physiol., 91, 395-400.
Organisms: Hordeum vulgare
Natural substrates and products: hydroxypyruvate + NAD(P)H -> D-glycerate + NAD(P)+ + H+
Specific activity: 0.0162 µmol/min/mg (enzyme activity in crude leaf extracts of LaPr 88/29 mutant which exhibits no NADH-dependent hydroxypyruvate activity); 0.0834 µmol/min/mg (enzyme activity in crude leaf extracts of wild type)
Source tissue: leaf

Sautter, C.; Sautter, E.; Hock, B. Import of peroxisomal hydroxypyruvate reductase into glyoxysomes (1988), Planta, 176, 149-158.
Organisms: Citrullus lanatus subsp. vulgaris, Cucurbita pepo, Spinacia oleracea
Natural substrates and products: hydroxypyruvate + NAD(P)H -> D-glycerate + NAD(P)+ + H+ [Spinacia oleracea, Cucurbita pepo, Citrullus lanatus subsp. vulgaris]
Specific activity: 101 µmol/min/mg [Spinacia oleracea]
Source tissue: leaf [Spinacia oleracea, Cucurbita pepo]
Molecular weight: 45000 Da (immunoprecipitation) [Citrullus lanatus subsp. vulgaris]

Kleczkowski, L.A.; Givan, C.V.; Hodgson, J.M.; Randall, D.D. Subcellular location of NADPH-dependent hydroxypyruvate reductase activity in leaf protoplasts of Pisum sativum L. and its role in photorespiratory metabolism (1988), Plant Physiol., 88, 1182-1185.
Organisms: Pisum sativum, Spinacia oleracea
Natural substrates and products: hydroxypyruvate + NAD(P)H -> D-glycerate + NAD(P)+ + H+ [Spinacia oleracea, Pisum sativum]
Localisation: cytosol [Spinacia oleracea]; cytosol (about 70% of NADPH-dependent hydroxypyruvate reductase activity is localized in the cytosol, minor activities in chlorplasts and peroxisomes) [Pisum sativum]

Kleczkowski, L.A.; Randall, D.D. Purification and characterization of a novel NADPH(NADH)-dependent hydroxypyruvate reductase from spinach leaves. Comparison of immunological properties of leaf hydroxypyruvate reductases (1988), Biochem. J., 250, 145-152.
Organisms: Spinacia oleracea
Natural substrates and products: hydroxypyruvate + NAD(P)H -> D-glycerate + NAD(P)+ + H+
Substrates and products: glyoxylate + NAD(P)H => glycolate + NAD(P)+ (activity with hydroxypyruvate and NADPH is 2fold higher than with other pair of reactants); hydroxypyruvate + NAD(P)H => D-glycerate + NAD(P)+ + H+
Inhibitors (-): not inhibited by 2 mM acetohydroxamate
KM: 0.8 mM for Hydroxypyruvate (at pH 6.0)
Specific activity: 257 µmol/min/mg
Source tissue: leaf
Subunits: dimer (2 * 38000, SDS-PAGE)
Molecular weight: 38000 Da (2 * 38000, SDS-PAGE); 70000 Da (gel filtration)
pH range: 5.5-6 (strong decrease above)
Storage: -20°C, 20 mM MOPS, pH 7.1, 14 mM 2-mercaptoethanol, 50% glycerol

Bamforth, C.W.; Quayle, J.R. Hydroxypyruvate reductase activity in Paracoccus denitrificans (1977), J. Gen. Microbiol., 101, 259-267.
Organisms: Paracoccus denitrificans
Natural substrates and products: hydroxypyruvate + NAD(P)H -> D-glycerate + NAD(P)+ + H+
Substrates and products: 2,3-butandione + NAD(P)H -> butan-2-ol-3-one + NAD(P)+ (33 mM, 12% of activity with hydroxypyruvate); acetoin + NAD(P)H + H+ -> 2,3-butanediol + NAD(P)+ (33 mM, 14% of activity with hydroxypyruvate); glyoxylate + NAD(P)H -> glycolate + NAD(P)+ (33 mM, 15% activity); hydroxypyruvate + NAD(P)H <=> D-glycerate + NAD(P)+ + H+; oxaloacetate + NAD(P)H -> malate + NAD(P)+ (33 mM, 32% of activity with hydroxypyruvate)
Inhibitors (-): bromide (33 mM, 38% inhibition); citrate (competitive vs. hydroxypyruvate); Iodide (33 mM, 39% inhibition)
Specific activity: 0.077 µmol/min/mg (oxidation of glycerate); 0.135 µmol/min/mg (cofactor NADH); 0.33 µmol/min/mg (cofactor NADPH)
pH optimum: 5 (sharp peak)
Thermal stability: 42 °C (half-life of 35 min in 50 mM phosphate buffer, pH 7.0)
Stability: activity is slowly lost on storage at -15°C interspersed with frequent thawing and re-freezing, about 20% activity is lost over 8 cycles of freezing and thawing

Feld, R.D.; Sallach, H.J. Comparison of D-glycerate dehydrogenases from beef liver, beef spinal cord and hog spinal cord (1975), Arch. Biochem. Biophys., 166, 417-425.
Organisms: Bos taurus, Sus scrofa
Natural substrates and products: hydroxypyruvate + NAD(P)H -> D-glycerate + NAD(P)+ + H+ [Sus scrofa, Bos taurus]
Substrates and products: 3-hydroxypyruvate + NADH + H+ <=> D-glycerate + NAD+ [Bos taurus]
Inhibitors (-): ATP (1 mM, 62% and 64% inhibition of liver and spinal cord enzyme respectively, 73% and 89% inhibition of hydroxypyruvate reduction and D-glycerate oxidation respectively) [Bos taurus]; CTP (1 mM, 73% and 71% inhibition of liver and spinal cord enzyme respectively) [Bos taurus]; GTP (1 mM, 94% and 93% inhibition of liver and spinal cord enzyme respectively) [Bos taurus]; phosphohydroxypyruvate (0.025 mM, 66% and 64% inhibition of liver and spinal cord enzyme respectively) [Bos taurus]; UTP (1 mM, 83% and 84% inhibition of liver and spinal cord enzyme respectively) [Bos taurus]
KM: 0.018 mM for NADPH [Bos taurus]; 0.1 mM for Hydroxypyruvate [Bos taurus]; 0.112 mM for NADH [Bos taurus]
Specific activity: 104.8 µmol/min/mg [Bos taurus]
Source tissue: liver [Bos taurus]; spinal cord [Sus scrofa, Bos taurus]

Feld, R.D.; Sallach, H.J. D-Glycerate dehydrogenase from hog spinal cord (1975), Methods Enzymol., 41B, 289-293.
Organisms: Sus scrofa
Natural substrates and products: hydroxypyruvate + NAD(P)H -> D-glycerate + NAD(P)+ + H+
Substrates and products: glyoxylate + NAD(P)H -> glycolate + NAD(P)+
Specific activity: 0.745 µmol/min/mg
Source tissue: spinal cord

Sugimoto, E.; Kitagawa, Y.; Hirose, M.; Chiba, H. Mechanisms of inhibition and activation of beef liver D-glycerate dehydrogenase by inorganic anions (1972), J. Biochem., 72, 1317-1325.
Organisms: Bos taurus
Natural substrates and products: hydroxypyruvate + NAD(P)H -> D-glycerate + NAD(P)+ + H+
Activators (+): Br- (100 mM, 10fold activation of hydroxypyruvate reduction); Cl- (100 mM, 9fold activation of hydroxypyruvate reduction); F- (100 mM, 67% activation of hydroxypyruvate reduction); I- (100 mM, 9fold activation of hydroxypyruvate reduction); NO3- (100 mM, 8fold activation of hydroxypyruvate reduction); SO42- (100 mM, 3fold activation of hydroxypyruvate reduction)
Inhibitors (-): bromide (100 mM, 70% inhibition of D-glycerate oxidation); Cl- (100 mM, 50% inhibition of D-glycerate oxidation); Hydroxypyruvate (substrate inhibition at high concentrations); Iodide (100 mM, 90% inhibition of D-glycerate oxidation); NO3- (100 mM, 87% inhibition of D-glycerate oxidation); SO42- (100 mM, 55% inhibition of D-glycerate oxidation)
Source tissue: liver

Sugimoto, E.; Kitagawa, Y.; Nakanishi, K.; Chiba, H. Purification and properties of beef liver D-glycerate dehydrogenase (1972), J. Biochem., 72, 1307-1315.
Organisms: Bos taurus
Natural substrates and products: hydroxypyruvate + NAD(P)H -> D-glycerate + NAD(P)+ + H+
Substrates and products: DL-glycerate + NAD+ <=> 3-hydroxypyruvate + NADH + H+
Inhibitors (-): 2,3-diphospho-D-glycerate (1 mM, 83% and 91% inhibition of hydroxypyruvate reduction and D-glycerate oxidation respectively); 2-phospho-DL-glycerate (1 mM, 93% and 81% inhibition of hydroxypyruvate reduction and D-glycerate oxidation respectively); 3-phospho-D-glycerate (1 mM, 53% and 65% inhibition of hydroxypyruvate reduction and D-glycerate oxidation respectively); Ag+ (0.1 mM, complete inhibition); alpha-D-fructose 1,6-diphosphate (0.1 mM, 28% and 74% inhibition of hydroxypyruvate reduction and D-glycerate oxidation respectively); ATP (1 mM, 62% and 64% inhibition of liver and spinal cord enzyme respectively, 73% and 89% inhibition of hydroxypyruvate reduction and D-glycerate oxidation respectively); Hg2+ (0.1 mM, complete inhibition); p-chloromercuribenzoate (0.1 mM, complete inhibition); pyruvate (1 mM, 73% and 89% inhibition of hydroxypyruvate reduction and D-glycerate oxidation respectively)
KM: 0.004 mM for Hydroxypyruvate; 0.037 mM for NADP+; 0.077 mM for NAD+; 1.4 mM for DL-glycerate
Specific activity: 2.67 µmol/min/mg
Molecular weight: 72000 Da (sedimentation velocity analysis)
pH optimum: 7 (hydroxypyruvate reduction); 9.3 (D-glycerate oxidation)
Stability: dithiothreitol stabilizes

Uhr, M.L.; Sneddon, M.K. Glycine and serine inhibition of D-glycerate dehydrogenase and 3-phosphoglycerate dehydrogenase of rat brain (1971), FEBS Lett., 17, 137-140.
Organisms: Rattus norvegicus
Natural substrates and products: hydroxypyruvate + NAD(P)H -> D-glycerate + NAD(P)+ + H+
Inhibitors (-): glycine; serine
Source tissue: brain

Kohn, L.D.; Jakoby, W.B. Tartaric acid metabolism. VII. Crystalline hydroxypyruvate reductase (D-glycerate dehydrogenase) (1968), J. Biol. Chem., 243, 2494-2499.
Organisms: Delftia acidovorans
Natural substrates and products: hydroxypyruvate + NAD(P)H -> D-glycerate + NAD(P)+ + H+
Substrates and products: hydroxypyruvate + NAD(P)H <=> D-glycerate + NAD(P)+ + H+; hydroxypyruvate + NADH + H+ <=> D-glycerate + NAD+
Activators (+): Br- (2fold activation); Cl- (2fold activation); I- (2.5fold activation); NO3- (2fold activation); SO42- (2fold activation)
Inhibitors (-): Sodium bisulfite (0.01 mM, 16% inhibition, 0.1 mM, 67% inhibition)
KM: 0.015 mM for NADPH; 0.13 mM for Hydroxypyruvate (with 0.15 mM NADPH); 0.24 mM for NADH; 2.1 mM for Hydroxypyruvate (with 0.15 mM NADH)
Specific activity: 14.6 µmol/min/mg
pH optimum: 5.3 (sharp drop of activity below and above)
pH range: 5.3 (sharp drop of activity below and above)

Kohn, L.D.; Jakoby, W.B. Hydroxypyruvate reductase (D-glycerate dehydrogenase; crystalline) Pseudomonas (1966), Methods Enzymol., 9, 229-232.
Organisms: Delftia acidovorans
Natural substrates and products: hydroxypyruvate + NAD(P)H -> D-glycerate + NAD(P)+ + H+
KM: 0.13 mM for Hydroxypyruvate; 2.1 mM for Hydroxypyruvate
Specific activity: 14.6 µmol/min/mg
pH optimum: 6.5 (hydroxypyruvate reduction)

Coderch, R.; Lluis, C.; Bozal, J. Effect of salts on D-glycerate dehydrogenase kinetic behavior (1979), Biochim. Biophys. Acta, 566, 21-31.
Organisms: Bos taurus
Natural substrates and products: hydroxypyruvate + NAD(P)H -> D-glycerate + NAD(P)+ + H+
Substrates and products: 3-hydroxypyruvate + NADH + H+ <=> D-glycerate + NAD+; D-glycerate + NAD+ <=> 3-hydroxypyruvate + NADH + H+
Activators (+): CsCl (80 mM, 3fold increase in hydroxypyruvate reductase activity); KCl (80 mM, 9fold increase in hydroxypyruvate reductase activity); NaCl (80 mM, 8fold increase in hydroxypyruvate reductase activity, reaction rate increases with an increase in NaCl concentration up to 200 mM, but diminishes if the salt concentration is greater)
Inhibitors (-): NaNO3 (80 mM, 50% inhibition)
KM: 0.0038 mM for Hydroxypyruvate (value increases with NaCl concentrations higher than 10 mM); 0.0061 mM for NADH; 0.22 mM for NAD+ (D-glycerate oxidation, 50 mM, NaCl, pH 9); 0.522 mM for D-glycerate (D-glycerate oxidation, 50 mM, NaCl, pH 9)

Booth, M.P.; Conners, R.; Rumsby, G.; Brady, R.L. Structural basis of substrate specificity in human glyoxylate reductase/hydroxypyruvate reductase (2006), J. Mol. Biol., 360, 178-189.
Organisms: Homo sapiens, Mus musculus
Protein: gene GRHPR [Mus musculus]
Natural substrates and products: glyoxylate + NAD(P)H -> glycolate + NAD(P)+ [Mus musculus]; glyoxylate + NAD(P)H -> glycolate + NAD(P)+ (the enzyme is involved in removal of the metabolic by-product from liver) [Homo sapiens]; hydroxypyruvate + NAD(P)H -> D-glycerate + NAD(P)+ + H+ [Mus musculus, Homo sapiens]; enzyme deficiency leads to primary hyperoxaluria type 2 with increased urinary oxalate levels, formation of kidney stones, and renal failure [Homo sapiens]; the enzyme is transcriptionally regulated by the peroxisome proliferator-activated receptor alpha, PPARalpha, in liver, overview [Mus musculus]
Substrates and products: glyoxylate + NAD(P)H -> glycolate + NAD(P)+ [Homo sapiens]; structural basis of enzyme substrate specificity, active site structure and substrate binding, no activity with pyruvate, overview [Homo sapiens]
Cofactors: NADH [Mus musculus, Homo sapiens]; NADPH [Mus musculus]; NADPH (binding structure) [Homo sapiens]
Inhibitors (-): D-glycerate (the enzyme shows product inhibition) [Homo sapiens]
Localisation: cytosol [Mus musculus]
Source tissue: kidney [Mus musculus]; liver [Mus musculus, Homo sapiens]
Variants: G160R (site-directed mutagenesis, the mutant shows reduced catalytic activity compared to the wild-type enzyme) [Mus musculus, Homo sapiens]; G165D (site-directed mutagenesis, the mutant shows reduced catalytic activity compared to the wild-type enzyme) [Mus musculus, Homo sapiens]; M322R (site-directed mutagenesis, the mutant shows reduced catalytic activity compared to the wild-type enzyme) [Mus musculus, Homo sapiens]; R302C (site-directed mutagenesis, the mutant shows reduced catalytic activity compared to the wild-type enzyme) [Mus musculus, Homo sapiens]
pH optimum: 7.5 (assay at) [Homo sapiens]
Crystal structure: purified detagged recombinant enzyme in ternary complex with product D-glycerate and cofactor NADPH, sitting drop vapour diffusion method, 5.5 mg/ml protein in 20 mM Tris-HCl, pH 8.5, 1 mM 2-mercaptoethanol, 0.2 mM NADPH, and 0.5 mm di-sodium oxalate, mixed with mother liquor, containing 15% w/v PEG 8000, 0.2 M ammonium sulfate, and 0.1 M sodium cacodylate, pH 6.5, to 0.002 ml drops, 18°C, X-ray diffraction structure determination and analysis at 2.2 A resolution [Mus musculus, Homo sapiens]
Cloning: expression of His-tagged wild-type and mutant enzymes in Escherichia coli [Homo sapiens]; gene GRHPR, localization of chromosome 9q12, DNA and amino acid sequence determination and analysis, genetic structure and promoter analysis, expression analysis, expression as GFP-fusion protein in the cytosol of HEK293 cells, co-expression with PPARalpha in HepG2 cells and regulation, overview [Mus musculus]
Purification: recombinant His-tagged wild-type and mutant enzymes from Escherichia coli by nickel affinity chromatography, the His-tag is cleaved by thrombin followed by gel filtration, over 95% purity [Mus musculus, Homo sapiens]
Names used: D-2-hydroxy-acid dehydrogenase [Homo sapiens]; glyoxylate reductase/hydroxypyruvate reductase [Mus musculus, Homo sapiens]; GRHPR [Mus musculus, Homo sapiens]; the enzyme shows bifunctionality also performing the reaction of hydroxypyruvate reductase, EC 1.1.1.81 [Mus musculus, Homo sapiens]

Yoshikawa, S.; Arai, R.; Kinoshita, Y.; Uchikubo-Kamo, T.; Wakamatsu, T.; Akasaka, R.; Masui, R.; Terada, T.; Kuramitsu, S.; Shirouzu, M.; Yokoyama, S. Structure of archaeal glyoxylate reductase from Pyrococcus horikoshii OT3 complexed with nicotinamide adenine dinucleotide phosphate (2007), Acta Crystallogr. Sect. D, 63, 357-365.
Organisms: Pyrococcus horikoshii OT3
Substrates and products: glyoxylate + NADH -> glycolate + NAD+; glyoxylate + NADPH -> glycolate + NADP+; hydroxypyruvate + NADH -> D-glycerate + NAD+; hydroxypyruvate + NADPH -> D-glycerate + NADP+
Cofactors: NADH (enzyme has a higher affinity for NADPH than for NADH when incubated without substrate); NADPH (enzyme has a higher affinity for NADPH than for NADH when incubated without substrate)
KM: 0.013 mM for NADH (with hydroxypyruvate as substrate, pH 7.5); 0.015 mM for NADH (with glyoxylate as substrate, pH 7.5); 0.021 mM for NADPH (with glyoxylate as substrate, pH 7.5); 0.025 mM for NADPH (with hydroxypyruvate as substrate, pH 7.5)
kcat: 1.8 s-1 for NADPH (with hydroxypyruvate as substrate, pH 7.5); 2.4 s-1 for NADPH (with glyoxylate as substrate, pH 7.5); 4.1 s-1 for NADH (with hydroxypyruvate as substrate, pH 7.5); 11 s-1 for NADH (with glyoxylate as substrate, pH 7.5)
Subunits: dimer (x * 38000, SDS-PAGE, native mass by analytical ultracentrifugation)
Molecular weight: 38000 Da (x * 38000, SDS-PAGE, native mass by analytical ultracentrifugation); 76500 Da (analytical ultracentrifugation)
Crystal structure: sitting drop vapor diffusion method in the presence of NAD, crystal structure analysis reveals tightly bound NADP(H) at the enzyme originating from Escherichia coli expression, which is not replaceable by NAD
Cloning: expressed in Escherichia coli BL21-CodonPlus(DE3)-RIL and Escherichia coli B834(DE3)pRARE
Purification: recombinant protein from Escherichia coli
Names used: hydroxypyruvate reductase (EC 1.1.1.81) activity is found for the same protein showing NADH- and NADPH-dependent glyoxylate reductase (EC 1.1.1.26 or 1.1.1.79) activity, closely related to D-glycerate dehydrogense (EC 1.1.1.29)

Shen, P.H.; Wu, B. Over-expression of a hydroxypyruvate reductase in Methylobacterium sp. MB200 enhances glyoxylate accumulation (2007), J. Ind. Microbiol. Biotechnol., 34, 657-663.
Organisms: Methylobacterium sp., Methylobacterium sp. MB200
Protein: capable of producing glyoxylate from methanol [Methylobacterium sp., Methylobacterium sp. MB200]
Natural substrates and products: hydroxypyruvate + NADPH + H+ -> D-glycerate + NADP+ (key enzyme of the serine cycle) [Methylobacterium sp., Methylobacterium sp. MB200]
Substrates and products: hydroxypyruvate + NADPH + H+ -> D-glycerate + NADP+ [Methylobacterium sp., Methylobacterium sp. MB200]
Cofactors: NADPH [Methylobacterium sp.]
Subunits: x * 34000, SDS-PAGE [Methylobacterium sp.]
Molecular weight: 34000 Da (x * 34000, SDS-PAGE) [Methylobacterium sp.]
Cloning: expressed as His-tag fusion protein in Escherichia coli Turner (DE3) [Methylobacterium sp.]; expressed in host strain to create the new strain Methylobacterium sp. MB201, 2fold increase in glyoxylate production [Methylobacterium sp.]
Purification: recombinant His-tag protein from Escherichia coli [Methylobacterium sp.]
Application: synthesis (potential application in the enzymatic synthesis of glyoxylate) [Methylobacterium sp.]
Names used: HRP [Methylobacterium sp.]

Piotrowska, A.; Czerpak, R. Cellular response of light/dark-grown green alga Chlorella vulgaris Beijerinck (Chlorophyceae) to exogenous adenine- and phenylurea-type cytokinins (2009), Acta Physiol. Plant., 31, 573-585.
Organisms: Chlorella vulgaris
Natural substrates and products: hydroxypyruvate + NADH + H+ -> D-glycerate + NAD+
Cofactors: NADH (dependent on)
Activators (+): kinetin; in the dark, cytokinins mimic the regulatory effect of light upon algal cell division, metabolite content and stimulate carbon recycling for Calvin cycle reactions by enhancing of light-dependent NADH-HPR activity by up to 62%, overview; N,N'-diphenylurea; N6-benzyladenine; trans-zeatin
Inhibitors (-): oxalate
Function: metabolism (NADH-HPR is extensively involved in carbon metabolism); physiological function (in the dark, cytokinins mimic the regulatory effect of light upon algal cell division, metabolite content and stimulate carbon recycling for Calvin cycle reactions by enhancing of light-dependent NADH-HPR activity, regulation, overview)
Source tissue: cell culture (axenic cultures)
pH optimum: 6.2 (assay at)
Temperature optimum: 25 °C (assay at)
Names used: NADH-dependent hydroxypyruvate reducing enzyme activity; NADH-dependent hydroxypyruvate reductase; NADH-HPR

Timm, S.; Nunes-Nesi, A.; Paernik, T.; Morgenthal, K.; Wienkoop, S.; Keerberg, O.; Weckwerth, W.; Kleczkowski, L.A.; Fernie, A.R.; Bauwe, H. A cytosolic pathway for the conversion of hydroxypyruvate to glycerate during photorespiration in Arabidopsis (2008), Plant Cell, 20, 2848-2859.
Organisms: Arabidopsis thaliana
Protein: HPR (Q9C9W5), HPR2 (Q9CA90) (HPR2 (Q9CA90): HPR2; gene At1g79870 encodes isozyme HPR2)
Natural substrates and products: hydroxypyruvate + NAD(P)H + H+ -> D-glycerate + NAD(P)+
Substrates and products: glyoxylate + NAD(P)H + H+ -> glycolate + NAD(P)+; hydroxypyruvate + NADPH -> D-glycerate + NADP+
Cofactors: NADH; NADH (4fold lower activity with HPR2 compared to NADPH); NADPH (preferred cofactor of HPR2); NADPH (shows some reactivity with NADPH)
Inhibitors (-): oxalate (strong inhibition of HPR2)
Function: physiological function (deletion of any of the core enzymes of the photorespiratory cycle, one of the major pathways of plant primary metabolism, results in severe air-sensitivity of the respective mutants with the exception of the peroxisomal enzyme hydroxypyruvate reductase, HPR1, due to the existence of a second hydroxypyruvate reductase, HPR2, in the cytosol, overview. The enzyme provides a cytosolic bypass to the photorespiratory core cycle in Arabidopsis thaliana)
Localisation: cytosol (HPR2); peroxisome (HPR!)
Source tissue: leaf; leaf (both HPR1 and HPR2 (EC 1.1.1.81) are the major hydroxypyruvate-reducing enzymes in leaves)
Variants: construction of hpr1 knockout and hpr2 knockout. Deletion of HPR2 results in elevated levels of hydroxypyruvate and other metabolites in leaves, photosynthetic gas exchange is slightly altered, especially under long-day conditions. Deletion of HPR1 does not show a severe phenotype, overview. The combined deletion of HPR1 and HPR2 is detrimental to air-grown mutants and alters steady state metabolite profiles, phenotypes, overview. The most prominent naturally occuring mutation causes the decrease in Ala content coupled with enhanced levels of Arg, Asn, and Asp in the hpr1 mutant and the double knockout plant; HPR1 knockout plants show slight visually noticeable impairments in air. Under shorter daylengths of 8 h, somewhat slower growth of the hpr1 mutants than of the wild-type, in combination with an approximately 4-week delay in bolting. Combined deletion of both HPR1 and HPR2 (EC 1.1.1.81) results in distinct air-sensitivity and a dramatic reduction in photosynthetic performance
Subunits: x * 43200, HPR2, SDS-PAGE
Molecular weight: 43200 Da (x * 43200, HPR2, SDS-PAGE)
Cloning: expressed in Escherichia coli; recombinant expression of GFP-tagged HPR2 in transgenic Arabidospsis thaliana plants
Names used: HPR1; HPR2; hydroxypyruvate reductase; NADPH-dependent hydroxypyruvate reductase

Wang, Y.; Beaith, M.; Chalifoux, M.; Ying, J.; Uchacz, T.; Sarvas, C.; Griffiths, R.; Kuzma, M.; Wan, J.; Huang, Y. Shoot-specific down-regulation of protein farnesyltransferase (alpha-subunit) for yield protection against drought in canola (2009), Mol. Plant, 2, 191-200.
Organisms: Brassica napus
Expression: up-regulated (promoter region of AtHPR1 is characterized. Promoter contains the core motif of the dehydration-responsive cis-acting element and AtHPR1 expression is inducible by drought stress)
Source tissue: shoot
Application: biotechnology (conditional and specific down-regulation of farnesyltransferase in canola using the AtHPR1 promoter driving an RNAi construct results in yield protection against drought stress in the field)
Names used: AtHPR1; hydroxypyruvate reductase

Timm, S.; Florian, A.; Jahnke, K.; Nunes-Nesi, A.; Fernie, A.R.; Bauwe, H. The hydroxypyruvate-reducing system in Arabidopsis: multiple enzymes for the same end (2011), Plant Physiol., 155, 694-705.
Organisms: Arabidopsis thaliana
Protein: HPR3 (Q9LE33)
Natural substrates and products: glyoxylate + NADPH + H+ -> glycolate + NADP+; hydroxypyruvate + NADPH -> D-glycerate + NADP+
Cofactors: NADP+; NADPH (NADPH is preferred over NADH)
Function: physiological function (deletion of isoform HPR3 results in slightly altered leaf concentrations of the photorespiratory intermediates HP, glycerate, and glycine, indicating a disrupted photorespiratory flux, but not in visible alteration of the phenotype.The combined deletion of of isoforms HPR1, HPR2, and HPR3 causes increased growth retardation, decreased photochemical efficiency, and reduced oxygen-dependent gas exchange in comparison with the hpr1hpr2 double mutant. Isoform HPR3 could provide a compensatory bypass for the reduction of hydroxypyruvate and glyoxylate within the chloroplast)
Localisation: chloroplast
Cloning: expression in Escherichia coli
Names used: At1g12550; HPR3